Data on one enzyme class from the literature (BRENDA)
Reaction: S-adenosyl-L-methionine + guanine6 in tRNA = S-adenosyl-L-homocysteine + N2-methylguanine6 in tRNA

Natural substrates and products:
- S-adenosyl-L-methionine + guanine6 in tRNA -> S-adenosyl-L-homocysteine + N2-methylguanine6 in tRNA (the enzyme specifically modifies tRNAPhe at guanosine 6 in the tRNA acceptor stem); Thermus thermophilus, Pyrococcus furiosus [Fislage 2012]
- S-adenosyl-L-methionine + guanine6 in tRNACys -> S-adenosyl-L-homocysteine + N2-methylguanine6 in tRNACys (Trm14 generates m2G at position 6 in tRNACys); Methanocaldococcus jannaschii, Methanocaldococcus jannaschii JAL-1 [Menezes 2011]
- S-adenosyl-L-methionine + guanine67 in tRNATrp -> S-adenosyl-L-homocysteine + N2-methylguanine67 in tRNATrp; Thermococcus kodakarensis [Hirata 2019]

Substrates and products:
- active site structure with bound ligands, S-adenosyl-L-methionine, S-adenosyl-L-homocysteine, and sinefungin, overview; Pyrococcus furiosus [Fislage 2012]
- docking model of TrmN in complex with tRNAPhe of Thermus thermophilus; Thermus thermophilus [Fislage 2012]
- S-adenosyl-L-methionine + guanine37 in tRNATrp -> S-adenosyl-L-homocysteine + N2-methylguanine37 in tRNATrp; Thermococcus kodakarensis [Hirata 2019]
- S-adenosyl-L-methionine + guanine54 in tRNATrp -> S-adenosyl-L-homocysteine + N2-methylguanine54 in tRNATrp; Thermococcus kodakarensis [Hirata 2019]
- S-adenosyl-L-methionine + guanine6 in tRNA -> S-adenosyl-L-homocysteine + N2-methylguanine6 in tRNA (the enzyme specifically modifies tRNAPhe at guanosine 6 in the tRNA acceptor stem. Contribution of the THUMP domain in tRNA recognition and catalysis, substrate binding and ligand-induced conformational changes in the RFM domain); Pyrococcus furiosus [Fislage 2012]
- S-adenosyl-L-methionine + guanine6 in tRNA -> S-adenosyl-L-homocysteine + N2-methylguanine6 in tRNA (the enzyme specifically modifies tRNAPhe at guanosine 6 in the tRNA acceptor stem. Contribution of the THUMP domain in tRNA recognition and catalysis, substrate binding and ligand-induced conformational changes in the RFM domain, overview); Thermus thermophilus [Fislage 2012]
- S-adenosyl-L-methionine + guanine6 in tRNA(Phe) -> S-adenosyl-L-homocysteine + N2-methylguanine6 in tRNA(Phe) (production of a small amount of N2-dimethylguanine6 in tRNA(Phe)); Thermus thermophilus, Pyrococcus furiosus, Thermus thermophilus DSM 7039 [Roovers 2012]
- S-adenosyl-L-methionine + guanine6 in tRNACys -> S-adenosyl-L-homocysteine + N2-methylguanine6 in tRNACys (wild-type or G6A/C67U tRNACys transcripts as substrates, Trm14 generates m2G at position 6 in tRNACys, i.e. tRNACys m2G6-forming activity); Methanocaldococcus jannaschii, Methanocaldococcus jannaschii JAL-1 [Menezes 2011]
- S-adenosyl-L-methionine + guanine8 in tRNATrp -> S-adenosyl-L-homocysteine + N2-methylguanine8 in tRNATrp; Thermococcus kodakarensis [Hirata 2019]

Cofactors:
- S-adenosyl-L-methionine; Thermococcus kodakarensis [Hirata 2019]

Metals and ions:
- Mg2+ (required); Methanocaldococcus jannaschii, Thermus thermophilus, Pyrococcus furiosus [Menezes 2011, Fislage 2012]

Inhibitors (-):
- sinefungin; Pyrococcus furiosus, Thermus thermophilus [Fislage 2012]

KM:
- single-turnover, kinetic analysis, overview; Methanocaldococcus jannaschii [Menezes 2011]

Function:
- evolution (RNA MTases from the TrmN/Trm14 family are present in archaea, bacteria and eukaryota and all specifically modify tRNAPhe at guanosine 6 in the tRNA acceptor stem. RNA MTases can be classified into four superfamilies, overview); Thermus thermophilus, Pyrococcus furiosus [Fislage 2012]
- evolution (Trm14 is associated with cluster of orthologous groups, COG, 0116, and most closely resembles the m2G10 tRNA methylase Trm11. Phylogenetic analysis reveals a canonical archaeal/bacterial evolutionary separation with 20-30% sequence identities between the two branches, but it is likely that the detailed functions of COG 0116 enzymes differ between the archaeal and bacterial domains. Phylogenetic distribution of Trm14-like proteins, overview); Methanocaldococcus jannaschii [Menezes 2011]
- evolution (a distinct tRNA 2'-O-methyltransferase, which methylates the 2'-OH of ribose at position 6 in tRNA and does not differentiate between adenine and cytosine, may exist in Thermococcus and Pyrococcus genera. In terms of the other enzymes responsible for the observed 2'-O-methylations, Cm56 is a product of Trm56 (EC 2.1.1.206)); Thermococcus kodakarensis [Hirata 2019]
- malfunction (inactivation of the trmN gene leads to a total absence of N2-methylguanine in tRNA but did not affect cell growth or the formation of other modified nucleosides in tRNA(Phe). Therefore, m2G6 does not appear to be involved in an essential function); Thermus thermophilus [Roovers 2012]
- malfunction (the lack of 2-methylguanosine (m2G) at position 67 in the trm11 trm14 double disruptant strain suggests that this methylation is mediated by m2G6 methyltransferase Trm14); Thermococcus kodakarensis [Hirata 2019]
- physiological function (tRNA m2G6 formation may play a role in stabilizing the structure of the RNA and function synergistically with these core-region modifications to stabilize the molecule against thermal stress. Also, Trm14-catalyzed m2G6 formation in tRNACys may play a role in modulating the aminoacylation efficiency of phosphoseryl-tRNA synthetase, i.e. SepRS. Control of SepRS (or CysRS) activity by SAM-dependent methylation of tRNACys might provide the methanogen cell with a regulatory mechanism by which protein synthesis rates can respond to environmental sulfur levels or to concentrations of sulfur metabolites); Methanocaldococcus jannaschii [Menezes 2011]
- physiological function (the trm14 gene is responsible for the m2G67 modification. The modification site (G67) forms a Watson-Crick base pair with C6 in tRNA. Archaeal Trm14 methylates G6 in tRNA and contains a THUMP domain, which often recognizes the CCA terminus in tRNA. But it has not been confirmed that Thermococcus kodakarensis Trm14 methylates G6 in tRNA like Methanocaldococcus jannaschii Trm14. Furthermore, the presence of m2G6 modification in Thermococcus kodakarensis tRNAs is not confirmed. In total, trm14 is responsible for m2G at positions 8, 54, 37, and 67, respectively, as determined by analysis of tRNATrp from gene disruptant strains); Thermococcus kodakarensis [Hirata 2019]

Source tissue:
- hyperthermophilic archaeon Thermococcus kodakarensis grows at 60-100°C; Thermococcus kodakarensis [Hirata 2019]

Variants:
- construction of a trm11 trm14 double disruptant strain that shows a lack of 2-methylguanosine (m2G) at position 67; Thermococcus kodakarensis [Hirata 2019]

Subunits:
- the 381 amino acid Trm14 protein possesses a canonical RNA recognition THUMP domain at the N-terminus, followed by a gamma-class Rossmann fold amino-methyltransferase catalytic domain featuring the signature NPPY active site motif; Methanocaldococcus jannaschii [Menezes 2011]
- the enzyme consists of an N-terminal THUMP domain fused to a catalytic Rossmann-fold MTase domain, with the main tRNA binding surface in a groove between the THUMP domain and the MTase domain, secondary sequence comparison, overview; Thermus thermophilus, Pyrococcus furiosus [Fislage 2012]
- monomer (1 * 39143, calculated from sequence); Thermus thermophilus [Roovers 2012]

pH optimum:
- 7.3 (assay at); Methanocaldococcus jannaschii [Menezes 2011]
- 8 (assay at); Thermus thermophilus, Pyrococcus furiosus [Fislage 2012]

Temperature optimum:
- 37 °C (assay at); Methanocaldococcus jannaschii [Menezes 2011]
- 60 °C (assay at); Thermus thermophilus [Fislage 2012]
- 70 °C (assay at); Pyrococcus furiosus [Fislage 2012]

Crystal structure:
- purified recombinant detagged enzyme in complex with S-adenosyl-L-methionine or reaction product S-adenosyl-homocysteine, and inhibitor sinefungin, hanging drop vapor diffusion, protein in 50 mM Tris-HCl, pH 8.0, 10 mM MgCl2, 500 mM NaCl, 280 mM imidazole, and 1 mM DTT, mixing in a 1:1 ratio with crystallization solution containing 100 mM Tris-acetate, pH 8.0, 32% PEG 4000, and 15% glycerol, for the phasing, selenomethionine-derivatized PfTrm14 is crystallized in a crystallization solution containing 100 mM Tris-acetate, pH 8.0, 32% PEG 4000, 15% glycerol, after streak seeding from a native PfTrm14 crystal, crystal soaking in mother liquor containing 1 mM ligand, X-ray diffraction structure determination and analysis at 1.95-2.4 A resolution; Pyrococcus furiosus [Fislage 2012]
- purified recombinant His-tagged enzyme in complex with S-adenosyl-L-methionine or reaction product S-adenosyl-homocysteine, and inhibitor sinefungin, hanging drop vapor diffusion, protein in 50 mM Tris-HCl, pH 8.0, 250 mM NaCl, and 350 mM imidazole, mixing in a 1:1 ratio with crystallization solution 100 mM citrate/phosphate, pH 3.5, 15% PEG 6000, 200 mM NaCl, and 100 mM sodium citrate, crystal soaking in mother liquor containing 1 mM ligand, X-ray diffraction structure determination and analysis at 2.16 A resolution, solved in the apo state by molecular replacement to a resolution of 2.05 A; Thermus thermophilus [Fislage 2012]

Cloning:
- expression in Escherichia coli Rosetta (DE3); Thermus thermophilus, Pyrococcus furiosus [Roovers 2012]
- expression of the N-terminally His-tagged emzyme in in Escherichia coli strain Rosetta (DE3); Pyrococcus furiosus [Fislage 2012]
- expression of the N-terminally His-tagged enzyme in in Escherichia coli strain BL21 (DE3); Thermus thermophilus [Fislage 2012]
- gene MJ0438 or trm14, DNA and amino acid sequence determination, analysis and comparisons, phylogenetic analysis; Methanocaldococcus jannaschii [Menezes 2011]

Enzyme: EC 2.1.1.256: tRNA (guanine6-N2)-methyltransferase.
Class: Transferases > Transferring one-carbon groups > Methyltransferases
Synonyms: G6 MTase, m2G6 methyltransferase, m2G6 tRNA methylase, methyltransferase Trm14, PfTrm14, Trm14, tRNA m2G6 MTase, tRNA:m2G6 methyltransferase, TTCTrmN
Protein:
- Thermococcus kodakarensis [Hirata 2019]
- trm14 (Q57880) (DSM 2661, gene MJ0438 or trm14); Methanocaldococcus jannaschii, Methanocaldococcus jannaschii JAL-1 [Menezes 2011]
- trm14 (Q8U248); Pyrococcus furiosus [Roovers 2012]
- trm14 (Q8U248) (gene PF1002); Pyrococcus furiosus [Fislage 2012]
- trmN (Q72IH5); Thermus thermophilus, Thermus thermophilus DSM 7039 [Roovers 2012]
- trmN (Q72IH5) (gene TTC1157); Thermus thermophilus [Fislage 2012]
Names used:
- G6 MTase; Thermus thermophilus, Pyrococcus furiosus [Fislage 2012]
- m2G6 methyltransferase; Thermococcus kodakarensis [Hirata 2019]
- m2G6 tRNA methylase; Methanocaldococcus jannaschii [Menezes 2011]
- methyltransferase Trm14; Methanocaldococcus jannaschii [Menezes 2011]
- PF1002; Pyrococcus furiosus [Roovers 2012]
- PfTrm14; Pyrococcus furiosus [Fislage 2012]
- Trm14; Methanocaldococcus jannaschii, Thermus thermophilus, Pyrococcus furiosus, Thermococcus kodakarensis [Menezes 2011, Fislage 2012, Hirata 2019]
- TrmN; Thermus thermophilus [Roovers 2012]
- tRNA (m2G6) methyltransferase; Thermus thermophilus, Pyrococcus furiosus [Roovers 2012]
- tRNA m2G6 methyltransferase; Thermococcus kodakarensis [Hirata 2019]
- tRNA m2G6 MTase; Thermus thermophilus, Pyrococcus furiosus [Fislage 2012]
- tRNA:m2G6 methyltransferase; Thermus thermophilus, Pyrococcus furiosus [Fislage 2012]
- TTC1157; Thermus thermophilus [Roovers 2012]
- TTCTrmN; Thermus thermophilus [Fislage 2012]

References:
[Menezes 2011] Menezes, S.; Gaston, K.W.; Krivos, K.L.; Apolinario, E.E.; Reich, N.O.; Sowers, K.R.; Limbach, P.A.; Perona, J.J. Formation of m2G6 in Methanocaldococcus jannaschii tRNA catalyzed by the novel methyltransferase Trm14 (2011), Nucleic Acids Res., 39, 7641-7655.
[Fislage 2012] Fislage, M.; Roovers, M.; Tuszynska, I.; Bujnicki, J.M.; Droogmans, L.; Versees, W. Crystal structures of the tRNA:m2G6 methyltransferase Trm14/TrmN from two domains of life (2012), Nucleic Acids Res., 40, 5149-5161.
[Roovers 2012] Roovers, M.; Oudjama, Y.; Fislage, M.; Bujnicki, J.; Vers้es, W.; Droogmans, L. The open reading frame TTC1157 of Thermus thermophilus HB27 encodes the methyltransferase forming N 2-methylguanosine at position 6 in tRNA (2012), RNA, 18, 815-824 .
[Hirata 2019] Hirata, A.; Suzuki, T.; Nagano, T.; Fujii, D.; Okamoto, M.; Sora, M.; Lowe, T.M.; Kanai, T.; Atomi, H.; Suzuki, T.; Hori, H. Distinct modified nucleosides in tRNATrp from thehyperthermophilic archaeon Thermococcus kodakarensis and requirement of tRNA m2G10/m22G10 methyltransferase (archaeal Trm11) for survival at high temperatures (2019), J. Bacteriol., 201, e00448-19 .